Organism: Desulfovibrio salexigens DSM 2638
Source: RegPrecise 3
Regulator type: RNA regulatory element
Size: 5 genes in 1 operons
Method: comparative genomics reconstruction; positions are relative to the first gene's start codon

Regulated operons:
Operon thiS-thiG-thiH-thiF-thiE
  Element: TTCGCAGCTGGGGGT... at -160 (score 68.1)
  thiS (Desal_2647): Sulfur carrier protein ThiS
  thiG (Desal_2648): Thiazole synthase
  thiH (Desal_2649): 2-iminoacetate synthase (EC 1.3.99.n2)
  thiF (Desal_2650): Sulfur carrier protein adenylyltransferase ThiF
  thiE (Desal_2651): Thiamin-phosphate pyrophosphorylase (EC 2.5.1.3)

Regulon: TPP regulon
Biological process: Thiamine biosynthesis
Effector: Thiamine pyrophosphate
Regulator family: RF00059
Regulog: TPP - Desulfovibrionales
